Automatic matches of the figure's words to Homo sapiens gene names (unchecked): SRC, RACK1, BAX, CCND1

Caption: RACK1 signaling complexes. RACK1 links PKC signaling to the MAP kinase pathway: RACK1 binding to activated PKC leads to the recruitment of JNK into the complex. PKC-mediated phosphorylation of JNK augments JNK activation by the canonical JNK pathway. JNK activates c-Jun, which in turn regulates the transcription of cyclin D1 and RACK1. RACK1 further stabilizes c-Jun by inhibiting its proteasomal degradation through Fbw7. By enhancing JNK–c-Jun activity, RACK1 is implicated in tumorigenesis. RACK1 regulates apoptosis via MAPK and Src: RACK1 binds to MAP3K and activates stress-induced MAPK signaling, which results in apoptosis. In contrast, sequestration of RACK1 into stress granules attenuates MTK1 activation, which results in the inhibition of apoptosis. Binding of RACK1 to Src inhibits Src kinase activity. Upon apoptotic stimuli, inhibition of Src results in the oligomerization of Bax at the outer mitochondrial membrane, caspase activation, and cell death. RACK1 induces the oligomerization of Bax at the outer mitochondrial membrane, caspase activation, and cell death. RACK1 regulates Src activity during migration: Tight regulation of Src activity is necessary to mediate paxillin dynamics at focal adhesions during migration. Src phosphorylates paxillin, and RACK1 regulates paxillin phosphorylation dynamics by binding and releasing Src at its site of action, thereby enabling migration.
Paper: RACK1 Function in Cell Motility and Protein Synthesis. Valentina Gandin, et al. Genes Cancer. 2013 Sep;4(9-10):369-377. PMC3863339, Figure 1
Pathway figure: RACK1 signaling complexes
